Organism: Opitutus terrae (strain DSM 11246 / JCM 15787 / PB90-1)

Sub-pathway: chorismate from D-erythrose 4-phosphate and phosphoenolpyruvate
Step 2 of 7: 3-dehydroquinate synthase, gene aroB (Oter_4556), UniProt B1ZQS6, EC 4.2.3.4
  7-phospho-2-dehydro-3-deoxy-D-arabino-heptonate = 3-dehydroquinate + phosphate [RHEA:21968]
  Cofactors: Co(2+), Zn(2+), NAD(+)
  Location: Cytoplasm
  Function: Catalyzes the conversion of 3-deoxy-D-arabino-heptulosonate 7-phosphate (DAHP) to dehydroquinate (DHQ).
  Evidence for the pathway: by sequence model
Step 6 of 7: 3-phosphoshikimate 1-carboxyvinyltransferase, gene aroA (Oter_2113), UniProt B1ZMW8, EC 2.5.1.19
  3-phosphoshikimate + phosphoenolpyruvate => 5-O-(1-carboxyvinyl)-3-phosphoshikimate + phosphate [RHEA:21256]
  Location: Cytoplasm
  Function: Catalyzes the transfer of the enolpyruvyl moiety of phosphoenolpyruvate (PEP) to the 5-hydroxyl of shikimate-3-phosphate (S3P) to produce enolpyruvyl shikimate-3-phosphate and inorganic phosphate.
  Evidence for the pathway: by sequence model
Step 7 of 7: Chorismate synthase, gene aroC (Oter_1623), UniProt B1ZUM3, EC 4.2.3.5
  5-O-(1-carboxyvinyl)-3-phosphoshikimate = chorismate + phosphate [RHEA:21020]
  Cofactors: FMNH2
  Evidence for the pathway: by sequence model

Pathway: chorismate biosynthesis (metabolic intermediate biosynthesis) in Opitutus terrae (strain DSM 11246 / JCM 15787 / PB90-1).
